# Sunitinib malate (JAN/USAN)
KEGG drug D06402
Also called: Sutent (TN)

Properties
  Formula: C22H27FN4O2. C4H6O5
  Exact mass: 532.2333
  Mol weight: 532.56

Efficacy
  Antineoplastic, Angiogenesis inhibitor, Receptor tyrosine kinase inhibitor

Diseases
  Gastrotintestinal stromal tumor
  Renal cell carcinoma
  Pancreatic neuroendocrine tumor

Targets
  CSF1R (FMS, CD115)
  FLT3 (CD135)
  PDGFR
  RET
  VEGFR1 (FLT1)
  VEGFR2 (KDR)
  VEGFR3 (FLT4)
  KIT (CD117)

Pathways of the targets
  MAPK signaling pathway (hsa04010)
  Ras signaling pathway (hsa04014)
  PI3K-Akt signaling pathway (hsa04151)
  VEGF signaling pathway (hsa04370)
  Pathways in cancer (hsa05200)

Metabolism
  Enzyme: CYP3A4

Class
  Antineoplastic
  DG01918  Tyrosine kinase inhibitor
  DG01917  Receptor tyrosine kinase inhibitor
  Metabolizing enzyme substrate
  DG01633  CYP3A/CYP3A4 substrate
  DG02913  CYP3A4 substrate

Classification
  Anatomical Therapeutic Chemical (ATC) classification > L ANTINEOPLASTIC AND IMMUNOMODULATING AGENTS > L01 ANTINEOPLASTIC AGENTS > L01E PROTEIN KINASE INHIBITORS > L01EX Other protein kinase inhibitors > L01EX01 Sunitinib
  USP drug classification > Antineoplastics > Molecular Target Inhibitors > Multitargeted Kinase Inhibitors > Sunitinib
  Therapeutic category of drugs in Japan > 4  Agents affecting cellular function > 42  Antineoplastics > 429  Miscellaneous > 4291  Other Antitumors
  Drug groups > Antineoplastic > DG01918  Tyrosine kinase inhibitor > DG01917  Receptor tyrosine kinase inhibitor > DG00712  Sunitinib
  Drug groups > Metabolizing enzyme substrate > DG01633  CYP3A/CYP3A4 substrate > DG02913  CYP3A4 substrate > DG00712  Sunitinib
  Target-based classification of drugs > Protein kinases > Receptor tyrosine kinases (RTK) > PDGFR family > PDGFR
  Target-based classification of drugs > Protein kinases > Receptor tyrosine kinases (RTK) > PDGFR family > KIT (CD117)
  Target-based classification of drugs > Protein kinases > Receptor tyrosine kinases (RTK) > PDGFR family > FLT3 (CD135)
  Target-based classification of drugs > Protein kinases > Receptor tyrosine kinases (RTK) > VEGFR family > VEGFR1 (FLT1)
  Target-based classification of drugs > Protein kinases > Receptor tyrosine kinases (RTK) > VEGFR family > VEGFR2 (KDR)
  Target-based classification of drugs > Protein kinases > Receptor tyrosine kinases (RTK) > VEGFR family > VEGFR3 (FLT4)
  Target-based classification of drugs > Protein kinases > Receptor tyrosine kinases (RTK) > RET family > RET
  Target-based classification of drugs > Signaling molecules and receptors > Cytokine receptors > CSF and other factor receptors > CSF1R (FMS, CD115)
  New drug approvals in the USA [br08319.html] > New molecular entities and new therapeutic biological products
  New drug approvals in Europe [br08329.html] > European public assessment reports (EPAR) authorised medicine
  New drug approvals in Japan [br08318.html] > Drugs with new active ingredients
  New drug approvals in the USA, Europe and Japan [br08328.html] > Approval dates by FDA, EMA and PMDA
  Drug metabolizing enzymes and transporters [br08309.html] > Drug metabolizing enzymes

Comment
  Therapeutic category: 4291
  ATC code: L01EX01
  Chemical structure group: DG00712
  Product (DG00712): D06402<JP/US>

Cross-references
  CAS: 341031-54-7
  PubChem: 47208059
  LigandBox: D06402
  NIKKAJI: J2.374.908D
